Organism: Homo sapiens
Assembly: Heterodimer

Components:
SNUPN (Snurportin-1, UniProt O95149), 1 copy
KPNB1 (Importin subunit beta-1, UniProt Q14974), 1 copy

PDB structures: 2P8Q, 3lww, 2qna, 2q5d
Evidence: physical interaction evidence used in manual assertion (ECO:0000353); intact:EBI-15577065
References: PMID 26173234, PMID 9670026, PMID 18187419, PMID 20476751

Complex: Importin complex, Snurportin variant
Complex Portal accession: CPX-1032
Also called: Snurportin complex; Importin complex, SNUPN variant

A nuclear import complex that functions as a nuclear import receptor and specifically imports m3G-capped U snRNAs. Docking of the importin/substrate complex to the nuclear pore complex (NPC) is mediated by KPNB1. KPNB1 binds to nucleoporin FxFG repeats and the complex is subsequently translocated through the pore by an energy requiring, Ran-dependent mechanism. At the nucleoplasmic side of the NPC, Ran-GTP (P62826) binds to KPNB1, the three components separate and SNUPN and KPNB1 are re-exported from the nucleus to the cytoplasm where GTP is hydrolysed. The directionality of nuclear import is thought to be conferred by an asymmetric distribution of the GTP- and GDP-bound forms of Ran between the cytoplasm and nucleus.

Properties: SNUPN binds the m3G‐cap nuclear localisation signal (NLS) of U snRNPs via its c-terminus.

Gene Ontology: RNA trimethylguanosine cap binding (GO:0000341); RNA import into nucleus (GO:0006404); nucleoplasm (GO:0005654); cytosol (GO:0005829); nuclear import signal receptor activity (GO:0061608); NLS-dependent protein nuclear import complex (GO:0042564)